CMP-3-deoxy-D-manno-octulosonate biosynthesis in Marinomonas sp. (strain MWYL1)

Class: Nucleotide-sugar biosynthesis

Sub-pathway: CMP-3-deoxy-D-manno-octulosonate from 3-deoxy-D-manno-octulosonate and CTP
Step 1 of 1: 3-deoxy-manno-octulosonate cytidylyltransferase, gene kdsB (Mmwyl1_1126), UniProt A6VUC8, EC 2.7.7.38
  3-deoxy-alpha-D-manno-oct-2-ulosonate + CTP = CMP-3-deoxy-beta-D-manno-octulosonate + diphosphate [RHEA:23448]
  Location: Cytoplasm
  Evidence for the pathway: by sequence model
